gly-asp-L (cpd11589) in ModelSEED biochemistry

formula C6H9N2O5, charge -1, mass 189.0; SMILES [NH3+]CC(=O)N[C@@H](CC(=O)[O-])C(=O)[O-]; InChIKey SCCPDJAQCXWPTF-VKHMYHEASA-M

Synonyms: N-glycyl-L-aspartic acid; gly-asp; glycyl-L-aspartate; glycyl-L-aspartic acid

MetaCyc CPD-13406

Formed in:
- H2O [inside] + ATP [inside] + gly-asp-L [outside] => ADP [inside] + Phosphate [inside] + H+ [inside] + gly-asp-L [inside] (rxn05537, EC 3.6.3.23)
- H+ [outside] + gly-asp-L [outside] <=> H+ [inside] + gly-asp-L [inside] (rxn12608)
Consumed in:
- H2O + gly-asp-L <=> Glycine + L-Aspartate (rxn12637, EC 3.4.13.18)